Embryonic pathway signaling leads to induction of epithelial-to-mesenchymal transition
Breast cancer growth and metastasis: interplay between cancer stem cells, embryonic signaling pathways and epithelial-to-mesenchymal transition. Naoko Takebe, et al. Breast Cancer Res. 2011;13(3):211-211. PMC3218933, F3

Embryonic pathway signaling leads to induction of epithelial-to-mesenchymal transition. Hedgehog (Hh), Notch, Wnt, and transforming growth factor (TGF)-β signaling can activate epithelial-to-mesenchymal transition (EMT) regulators to induce phenotypic changes through a variety of signaling intermediates. EMT-inducing signals by Snail, Slug, KLF8, Twist, Goosecoid, Foxc1 and -2, or Zeb1 and -2 drive non-mobile epithelial-like cells to acquire more invasive phenotypes. By migrating into the circulatory system, cancer stem cells can translocate to new locations and initiate new metastatic growths. EGF, epidermal growth factor; Fzd, Frizzled; Hh, Hedgehog; HIF, hypoxia-inducible factor; NICD, Notch intracellular domain; Smo, Smoothened; TGF, transforming growth factor.

Possible Homo sapiens genes, matched automatically to the figure's text: DLL4, DLL1, DLL3, JAG2, JAG1, SMO, GLI2, SNAI2, KLF8, TWIST1, SNAI3, TWIST2, ZEB1, CDH1, CTNNB1, AXL, EGF
